Pathway figure: Human Papillomavirus 16 E6 Suppresses Transporter Associated with Antigen-Processing Complex in Human Tongue Keratinocyte Cells by Activating Lymphotoxin Pathway
Paper: Human Papillomavirus 16 E6 Suppresses Transporter Associated with Antigen-Processing Complex in Human Tongue Keratinocyte Cells by Activating Lymphotoxin Pathway. Ati Burassakarn, et al. Cancers (Basel). 2022 Apr;14(8):1944. PMC9028769, F6
Possible Homo sapiens genes, matched automatically to the figure's text: TF, LTBR, TAP1, TAP2

Caption: Proposed mechanisms of HPV16 E6 in oral carcinogenesis. HPV16 E6-activated LT is involved in TAP suppression in human oral cancer. HPV16 E6 upregulates lymphotoxin which functionally affects the stability of MHC-I by suppression of genes that are involved in MHC-I-dependent antigen presentation, TAP. Impaired T-cell responses could promote the persistent infection of HPV in oral cells, leading to oral cancer development and progression.
